Organism: Geobacter sulfurreducens (strain ATCC 51573 / DSM 12127 / PCA)

Sub-pathway: glycine from L-serine
Step 1 of 1: Serine hydroxymethyltransferase, gene glyA (GSU1607), UniProt Q74CR5, EC 2.1.2.1
  (6R)-5,10-methylene-5,6,7,8-tetrahydrofolate + glycine + H2O = (6S)-5,6,7,8-tetrahydrofolate + L-serine [RHEA:15481]
  Cofactors: pyridoxal 5'-phosphate
  Location: Cytoplasm
  Evidence for the pathway: by sequence model

Pathway: glycine biosynthesis (amino-acid biosynthesis) in Geobacter sulfurreducens (strain ATCC 51573 / DSM 12127 / PCA).
